Regulon: FruR regulon
Species: Streptococcus gordonii str. Challis substr. CH1
Database: RegPrecise 3
Biological process: Fructose utilization
Effector: Fructose-6-phosphate
Regulator family: DeoR
Regulator locus tag: SGO_1111
Regulog: FruR - Streptococcaceae
Regulator type: Transcription factor
Regulation mode: repressor
Size: 3 genes in 1 operons
Method: comparative genomics reconstruction; positions are relative to the first gene's start codon

Regulated operons:
Operon fruR-fruB-fruA
  Sites: TGATAGAAAATGAAAGAAAA at -83 (score 5.9); TGAAAGAAAATGCTTGACTT at -73 (score 6)
  fruR (SGO_1111): Fructose utilization transcriptional regulator FruR, DeoR family
  fruB (SGO_1112): 1-phosphofructokinase (EC 2.7.1.56)
  fruA (SGO_1113): Fructose-specific PTS, EIIABC component (EC 2.7.1.69)
